Relations of Homo sapiens SNORD115-38 in Comparative Toxicogenomics Database, through Pathway Commons

SNORD115-38 is affected by aflatoxin B1 [PMID 27153756]; benzo[a]pyrene [PMID 27901495]; valproic acid [PMID 29154799].